Malonyl-CoA biosynthesis in Endomicrobium trichonymphae

Class: Lipid metabolism

Sub-pathway: malonyl-CoA from acetyl-CoA
Step 1 of 1: Acetyl-coenzyme A carboxylase carboxyl transferase subunit alpha, gene accA (TGRD_285), UniProt B1GZT6, EC 2.1.3.15
  N(6)-carboxybiotinyl-L-lysyl-[protein] + acetyl-CoA = N(6)-biotinyl-L-lysyl-[protein] + malonyl-CoA [RHEA:54728]
  Location: Cytoplasm
  Evidence for the pathway: by sequence model
Step 1 of 1: Acetyl-coenzyme A carboxylase carboxyl transferase subunit beta, gene accD (TGRD_492), UniProt B1H0E3, EC 2.1.3.15
  N(6)-carboxybiotinyl-L-lysyl-[protein] + acetyl-CoA = N(6)-biotinyl-L-lysyl-[protein] + malonyl-CoA [RHEA:54728]
  Cofactors: Zn(2+)
  Location: Cytoplasm
  Evidence for the pathway: by sequence model
